Pathway: FAD biosynthesis
Organism: Candida glabrata (strain ATCC 2001 / BCRC 20586 / JCM 3761 / NBRC 0622 / NRRL Y-65 / CBS 138) (Yeast) (Nakaseomyces glabratus)

Class: Cofactor biosynthesis

Sub-pathway: FAD from FMN
Step 1 of 1: FAD synthase, gene FMNAT (CAGL0K01397g), UniProt Q6FNA9, EC 2.7.7.2
  FMN + ATP + H(+) => FAD + diphosphate [RHEA:17237] PMID:19375431, PMID:23663086
  Cofactors: Mg(2+)
  Regulation: Inhibited by FAD.
  Location: Cytoplasm, cytosol. Mitochondrion. Nucleus
  Evidence for the pathway: experimental (PMID:19375431, PMID:23663086)
